Pathway: L-homocysteine biosynthesis
Organism: Zymomonas mobilis subsp. mobilis (strain ATCC 31821 / ZM4 / CP4)

Class: Amino-acid biosynthesis

Sub-pathway: L-homocysteine from S-adenosyl-L-homocysteine
Step 1 of 1: Adenosylhomocysteinase, gene ahcY (ZMO0182), UniProt Q5NR48, EC 3.13.2.1
  S-adenosyl-L-homocysteine + H2O = L-homocysteine + adenosine [RHEA:21708]
  Cofactors: NAD(+)
  Location: Cytoplasm
  Function: May play a key role in the regulation of the intracellular concentration of adenosylhomocysteine.
  Evidence for the pathway: by sequence model
